Pathway figure: Comprehensive schematic diagram of cross-regulation of ferroptosis and immunogenic cell death
Paper: Research progress on the cross-regulation between ferroptosis and immunogenic cell death in tumor micro-environment. Weitao Liu, et al. Front Oncol. 2025;15(NA). PMC12174911, F2
Automatic matches of the figure's words to Homo sapiens gene names (unchecked): STAT1, SLC7A11, ACSL4

Caption: Comprehensive schematic diagram of cross-regulation of ferroptosis and immunogenic cell death. (Ionizing radiation activates the ferroptosis core pathway by triggering ROS bursts and lipid peroxidation: on the one hand, it upregulates ACSL4, which promotes the integration of PUFAs into cell membrane phospholipids and enhances oxidative sensitivity; on the other hand, it inhibits cystine/glutamate antiporter (system Xc⁻, composed of SLC7A11/SLC3A2), which leads to a decrease in GSH synthesis and loss of GPX4 activity, ultimately triggering ferroptosis. Radiation-induced tumor cell death releases DAMPs, such as ATP and HMGB1, which initiate antigen presentation and recruit CD8+ T cells to form an adaptive immune response. At the level of the immune microenvironment, ionizing radiation and the ferroptosis inducer PIN (sulfasalazine) can have a synergistic effect: IFN-γ inhibits SLC7A11 expression through the JAK-STAT1 signaling pathway, blocking the antioxidant defense of tumor cells; at the same time, the STAT1-IRF1 complex upregulates ACSL4, amplifying the lipid peroxidation effect and significantly increasing ferroptosis sensitivity. M1 macrophages secrete pro-inflammatory factors driven by IFN-γ to activate anti-tumor immunity; and PD-L1 blockers can relieve the inhibition of tumor cells on T cells and enhance the killing function of CD8+ T cells. Neutrophils release free iron and myeloperoxidase (MPO) through NETosis, directly oxidizing the tumor cell membrane and accelerating the process of ferroptosis. The comprehensive treatment strategy is a combination of RT-MPs, Fe3O4-SAS@PLT, TGF-β inhibitors, and other methods to regulate immune cells such as M2 macrophages and CD8+ T cells. By targeting metabolic plasticity and differentiation plasticity, a comprehensive anti-tumor mechanism of radiation combined with immune activation and ferroptosis induction is formed). (Created by Figdraw)
